L-methionine biosynthesis via salvage pathway in Histoplasma mississippiense (Darling's disease fungus)

Class: Amino-acid biosynthesis

Sub-pathway: L-methionine from S-methyl-5-thio-alpha-D-ribose 1-phosphate
Step 1 of 6: Methylthioribose-1-phosphate isomerase, gene MRI1, UniProt A6R364, EC 5.3.1.23
  5-(methylsulfanyl)-alpha-D-ribose 1-phosphate = 5-(methylsulfanyl)-D-ribulose 1-phosphate [RHEA:19989]
  Location: Cytoplasm. Nucleus
  Evidence for the pathway: by sequence model
Step 2 of 6: Methylthioribulose-1-phosphate dehydratase, gene MDE1, UniProt A6RAS3, EC 4.2.1.109
  5-(methylsulfanyl)-D-ribulose 1-phosphate = 5-methylsulfanyl-2,3-dioxopentyl phosphate + H2O [RHEA:15549]
  Cofactors: Zn(2+)
  Location: Cytoplasm
  Evidence for the pathway: by sequence model
